Transcription factor: RARA (retinoic acid receptor alpha)
Species: Homo sapiens
Database: TRRUST v2
Content: regulatory links found by sentence-based text mining and checked by hand

Activated targets (12):
- CDKN1A (cyclin dependent kinase inhibitor 1A): PMID 10356361
- CRABP1 (cellular retinoic acid binding protein 1): PMID 18000064
- CRH (corticotropin releasing hormone): PMID 19596122
- CXCR5 (C-X-C motif chemokine receptor 5): PMID 14993281
- FGFBP1 (fibroblast growth factor binding protein 1): PMID 11077050
- HSD17B2 (hydroxysteroid 17-beta dehydrogenase 2): PMID 18270252, 17538076
- ICAM1 (intercellular adhesion molecule 1): PMID 1355009
- NR1I3 (nuclear receptor subfamily 1 group I member 3): PMID 20211151
- PRKCA (protein kinase C alpha): PMID 11525643
- RARB (retinoic acid receptor beta): PMID 10629091
- SCD (stearoyl-CoA desaturase): PMID 11397803
- THBD (thrombomodulin): PMID 9269772, 11036068

Repressed targets (5):
- CCNA1 (cyclin A1): PMID 11090075
- ABCC3 (ATP binding cassette subfamily C member 3): PMID 17272513
- MUC5AC (mucin 5AC, oligomeric mucus/gel-forming): PMID 11171071
- MACROD1 (mono-ADP ribosylhydrolase 1): PMID 19698236
- ANXA8 (annexin A8): PMID 1313714

Targets, direction not stated (9):
- SFTPB (surfactant protein B): PMID 10070102
- CYP1A1 (cytochrome P450 family 1 subfamily A member 1): PMID 15325265
- HCK (HCK proto-oncogene, Src family tyrosine kinase): PMID 21993313
- RPTOR (regulatory associated protein of MTOR complex 1): PMID 21060808
- ETS1 (ETS proto-oncogene 1, transcription factor): PMID 11327309
- PLAU (plasminogen activator, urokinase): PMID 10361124
- HNF4A (hepatocyte nuclear factor 4 alpha): PMID 11585914
- GNRH2 (gonadotropin releasing hormone 2): PMID 17451432
- MAOB (monoamine oxidase B): PMID 19401466
